RHEA:35499: 11-oxo-beta-amyrin 30-oxidase

Enzyme classification: EC 1.14.14.115, 11-oxo-beta-amyrin 30-oxidase
Equation: 11-oxo-beta-amyrin + 3 reduced [NADPH--hemoprotein reductase] + 3 O2 = glycyrrhetinate + 3 oxidized [NADPH--hemoprotein reductase] + 4 H2O + 4 H(+)
Left side:
- 11-oxo-beta-amyrin [11-oxo-β-amyrin]: CHEBI:63184; formula C30H48O2, charge 0; SMILES CC1(C)CC[C@]2(C)CC[C@]3(C)C(=CC(=O)[C@@H]4[C@@]5(C)CC[C@H](O)C(C)(C)[C@@H]5CC[C@]43C)[C@@H]2C1
- 3 x reduced [NADPH--hemoprotein reductase]: GENERIC:11964; reactive part FMNH2 (CHEBI:57618)
- 3 x O2 [dioxygen]: CHEBI:15379; formula O2, charge 0; SMILES O=O
Right side:
- glycyrrhetinate: CHEBI:17573; formula C30H45O4, charge -1; SMILES CC1(C)[C@@H](O)CC[C@]2(C)[C@H]3C(=O)C=C4[C@@H]5C[C@@](C)(C(=O)[O-])CC[C@]5(C)CC[C@@]4(C)[C@]3(C)CC[C@@H]12
- 3 x oxidized [NADPH--hemoprotein reductase]: GENERIC:11965; reactive part FMN (CHEBI:58210)
- 4 x H2O [water]: CHEBI:15377; formula H2O, charge 0; SMILES O
- 4 x H(+) [hydron]: CHEBI:15378; formula H, charge 1; SMILES [H+]
Reaction SMILES (left to right): [H][C@]12C(=O)C=C3[C@]4([H])CC(C)(C)CC[C@]4(C)CC[C@@]3(C)[C@]1(C)CC[C@@]1([H])C(C)(C)[C@@H](O)CC[C@]21C.CC1=C(C)C=C2C(=C1)NC1=C(NC(=O)NC1=O)N2C[C@H](O)[C@H](O)[C@H](O)COP(=O)([O-])[O-].CC1=C(C)C=C2C(=C1)NC1=C(NC(=O)NC1=O)N2C[C@H](O)[C@H](O)[C@H](O)COP(=O)([O-])[O-].CC1=C(C)C=C2C(=C1)NC1=C(NC(=O)NC1=O)N2C[C@H](O)[C@H](O)[C@H](O)COP(=O)([O-])[O-].O=O.O=O.O=O>>[H][C@]12C(=O)C=C3[C@]4([H])C[C@@](C)(C(=O)[O-])CC[C@]4(C)CC[C@@]3(C)[C@]1(C)CC[C@@]1([H])C(C)(C)[C@@H](O)CC[C@]21C.CC1=C(C)C=C2C(=C1)/N=C1/C(=O)[N-]C(=O)N=C1N2C[C@H](O)[C@H](O)[C@H](O)COP(=O)([O-])[O-].CC1=C(C)C=C2C(=C1)/N=C1/C(=O)[N-]C(=O)N=C1N2C[C@H](O)[C@H](O)[C@H](O)COP(=O)([O-])[O-].CC1=C(C)C=C2C(=C1)/N=C1/C(=O)[N-]C(=O)N=C1N2C[C@H](O)[C@H](O)[C@H](O)COP(=O)([O-])[O-].[H]O[H].[H]O[H].[H]O[H].[H]O[H].[H+].[H+].[H+].[H+]
Status: approved, chemically balanced.
Gene Ontology function: GO:0102375 11-oxo-beta-amyrin 30-oxidase activity
Cross-references: MetaCyc RXN-13506; KEGG R10316
Comment: Multi-step reaction: RHEA:35503 + RHEA:35507 + RHEA:35511.

Enzymes curated in Swiss-Prot (2 proteins, 2 organisms):
- Glycyrrhiza uralensis (Chinese licorice) (Glycyrrhiza shiheziensis): CYP72A154, 11-oxo-beta-amyrin 30-oxidase (H1A988; experimental; PMID:22128119)
- Medicago truncatula (Barrel medic) (Medicago tribuloides): CYP72A63, 11-oxo-beta-amyrin 30-oxidase (H1A981; experimental; PMID:22128119)

Literature: PMID:22128119
